Pathway: UDP-N-acetyl-alpha-D-glucosamine biosynthesis
Organism: Staphylococcus epidermidis (strain ATCC 12228 / FDA PCI 1200)

Class: Nucleotide-sugar biosynthesis

Sub-pathway: N-acetyl-alpha-D-glucosamine 1-phosphate from alpha-D-glucosamine 6-phosphate (route II)
Step 2 of 2: Bifunctional protein GlmU, gene glmU (SE_2284), UniProt Q8CMT0, EC 2.7.7.23, 2.3.1.157
  alpha-D-glucosamine 1-phosphate + acetyl-CoA = N-acetyl-alpha-D-glucosamine 1-phosphate + CoA + H(+) [RHEA:13725]
  N-acetyl-alpha-D-glucosamine 1-phosphate + UTP + H(+) = UDP-N-acetyl-alpha-D-glucosamine + diphosphate [RHEA:13509]
  Cofactors: Mg(2+)
  Location: Cytoplasm
  Evidence for the pathway: by sequence model

Sub-pathway: UDP-N-acetyl-alpha-D-glucosamine from N-acetyl-alpha-D-glucosamine 1-phosphate
Step 1 of 1: Bifunctional protein GlmU, gene glmU (SE_2284), UniProt Q8CMT0, EC 2.7.7.23, 2.3.1.157
  alpha-D-glucosamine 1-phosphate + acetyl-CoA = N-acetyl-alpha-D-glucosamine 1-phosphate + CoA + H(+) [RHEA:13725]
  N-acetyl-alpha-D-glucosamine 1-phosphate + UTP + H(+) = UDP-N-acetyl-alpha-D-glucosamine + diphosphate [RHEA:13509]
  Cofactors: Mg(2+)
  Location: Cytoplasm
  Evidence for the pathway: by sequence model
